Pathway figure: CTNNB1 in Endometrial Cancer
Paper: The Role of CTNNB1 in Endometrial Cancer. Živa Ledinek, et al. Dis Markers. 2022;2022:1442441. PMC9072012, F3
Text mining of the figure suggests these Homo sapiens genes: CTNNB1, APC, GSK3B

Caption: Intracellular functions of β-catenin. β-Catenin as adherent junction protein is (together with γ-catenin) attached to cadherin via δ-1 catenin or p120 protein, both are also attached to α-catenin, which is connected to the actin filaments of cytoskeleton. Intracellular function of Wnt/β-catenin pathway is shown in the presence and absence of Wnt ligand. (a) In the absence of Wnt ligand, β-catenin is phosphorylated by the destruction complex containing axin, adenomatous polyposis coli protein (APC), glycogen synthase kinase 3 beta (GSK-3β), and casein kinase 1α (CK1α), ubiquitinated by F-box/WD repeat-containing protein 1A (β-TrCP or Fbxw1), and targeted for proteasomal degradation. In the absence of β-catenin, the transcription complex T cell factor/lymphoid enhancer factor family LEF/TCF remains repressed. (b) When Wnt ligands bind to Frizzled (Fzd) receptors and lipoprotein receptor-related protein (LRP) coreceptors the latter being responsible for recruiting dishevelled (Dvl) polymers which inactivate the destruction complex leading to the accumulation of β-catenin in the cytosol. β-Catenin is translocated from the cytosol to the nucleus where it forms and active complex with LEF/TCF proteins and other histone modifying coactivators∗∗ leading to transcription of multiple genes, involved in the process of cell maturation and proliferation [].
